Organ-specific metabolic pathways distinguish prediabetes, type 2 diabetes, and normal tissues
Organ-specific metabolic pathways distinguish prediabetes, type 2 diabetes, and normal tissues. Klev Diamanti, et al. Cell Rep Med. 2022 Oct 18;3(10):100763. PMC9589007, F6

Biological pathway of hemostasis (coagulation cascade)Pathway visualization based on Reactome and complemented with details from KEGG and the literature. Tiles illustrate log-fold change values of PD compared with CTRL in pancreatic islets. Proteins leading the increase of the pathway are marked as driving and are shown in black font and colored tiles. Proteins participating in the pathway and identified from MS proteomics, but not marked as leading edges, are in white tiles, whereas those in gray were not identified in this analysis.

Candidate Homo sapiens genes, from OCR of the figure and alias matching: F3, F7, TFPI, SERPINC1, SERPIND1, FGA, TF, APOH, F10, F2, F5, F12, F11, F9, THBD, VWF, F8, PROS1, PROCR, CPB2, SERPING1, PROC, F2R, F2RL2, KNG1, SERPINB2, SERPINA1, SERPINF2, A2M, CTRL, BDKRB2, BDKRB1, PLAUR, PLAU, PLAT, CLEC3B, HRG, PPBP, THBS1, FN1, PLG
Candidate Mus musculus genes, from OCR of the figure and alias matching: F3, F7, Tfpi, Serpinc1, Serpind1, Fga, Apoh, F10, F2, F5, F12, F11, F9, Thbd, Vwf, F8, Pros1, Procr, Cpb2, Serping1, Proc, F2r, F2rl2, Kng1, Serpinb2, Serpinf2, A2m, Pd, Ctrl, Bdkrb2, Bdkrb1, Plaur, Plau, Plat, Clec3b, Hrg, Ppbp, Thbs1, Fn1, Plg
